Drug group: Epirubicin
KEGG drug group DG00698

[Class]
  Antineoplastic
  DG01682  Anthracycline antineoplastic
  DG01529  Topoisomerase inhibitor
  DG01527  Topoisomerase II inhibitor

[Members]
  D07901  Epirubicin (INN)
  D02214  Epirubicin hydrochloride (JP19/USP)  <JP/US>

[Comment]
  ATC code: L01DB03
